Sodium/potassium-transporting ATPase subunit alpha-3 (gene ATP1A3, UniProt P13637, HMDBP01416, locus 19q13.31); also called Na(+)/K(+) ATPase alpha(III) subunit, Na(+)/K(+) ATPase alpha-3 subunit, Sodium pump subunit alpha-3

Organism: Homo sapiens
EC: 7.2.2.13
Location: Membrane; Multi-pass membrane protein
General function: Involved in ATP binding
Specific function: This is the catalytic component of the active enzyme, which catalyzes the hydrolysis of ATP coupled with the exchange of sodium and potassium ions across the plasma membrane. This action creates the electrochemical gradient of sodium and potassium ions, providing the energy for active transport of various nutrients.
Domains: Hydrolase (PF00702), E1-E2_ATPase (PF00122), Cation_ATPase_C (PF00689), Cation_ATPase_N (PF00690)

Pathways:
3-Methylthiofentanyl Action Pathway (SMP00679); Acebutolol Action Pathway (SMP00296); Aldosterone-regulated sodium reabsorption (map04960); Alfentanil Action Pathway (SMP00413); Alprenolol Action Pathway (SMP00297); Alvimopan Action Pathway (SMP00685); Amiloride Action Pathway (SMP00133); Amiodarone Action Pathway (SMP00665); Amlodipine Action Pathway (SMP00376); Anileridine Action Pathway (SMP00674); Arbutamine Action Pathway (SMP00664); Atenolol Action Pathway (SMP00298); Bendroflumethiazide Action Pathway (SMP00090); Benzocaine Action Pathway (SMP00392); Betaxolol Action Pathway (SMP00299); Bevantolol Action Pathway (SMP00668); Bile secretion (map04976); Bisoprolol Action Pathway (SMP00300); Blue diaper syndrome (SMP00583); Bopindolol Action Pathway (SMP00657); Bumetanide Action Pathway (SMP00088); Bupivacaine Action Pathway (SMP00393); Bupranolol Action Pathway (SMP00670); Buprenorphine Action Pathway (SMP00684); Carbohydrate digestion and absorption (map04973); Cardiac muscle contraction (map04260); Carfentanil Action Pathway (SMP00414); Carteolol Action Pathway (SMP00658); Carvedilol Action Pathway (SMP00367); Chloroprocaine Action Pathway (SMP00394); Chlorothiazide Action Pathway (SMP00078); Chlorthalidone Action Pathway (SMP00122); Citalopram Action Pathway (SMP00424); Cocaine Action Pathway (SMP00395); Codeine Action Pathway (SMP00405); Cyclothiazide Action Pathway (SMP00103); Cystinuria (SMP00723); Desipramine Action Pathway (SMP00423); Dezocine Action Pathway (SMP00676); Dibucaine Action Pathway (SMP00396); Dihydromorphine Action Pathway (SMP00689); Diltiazem Action Pathway (SMP00359); Dimethylthiambutene Action Pathway (SMP00680); Diphenoxylate Action Pathway (SMP00675); Disopyramide Action Pathway (SMP00325); Dobutamine Action Pathway (SMP00662); Endocrine and other factor-regulated calcium reabsorption (map04961); Epinephrine Action Pathway (SMP00661); Eplerenone Action Pathway (SMP00135); Escitalopram Action Pathway (SMP00425); Esmolol Action Pathway (SMP00301); Ethacrynic Acid Action Pathway (SMP00097); Ethylmorphine Action Pathway (SMP00681); Felodipine Action Pathway (SMP00377); Fentanyl Action Pathway (SMP00415); Flecainide Action Pathway (SMP00331); Fluoxetine Action Pathway (SMP00426); Fosphenytoin (Antiarrhythmic) Action Pathway (SMP00326); Furosemide Action Pathway (SMP00115); Gastric acid secretion (map04971); Glucose Transporter Defect (SGLT2) (SMP00184); Hartnup Disorder (SMP00189); Heroin Action Pathway (SMP00407); Hydrochlorothiazide Action Pathway (SMP00100); Hydrocodone Action Pathway (SMP00411); Hydroflumethiazide Action Pathway (SMP00108); Hydromorphone Action Pathway (SMP00410); Ibutilide Action Pathway (SMP00332); Iminoglycinuria (SMP00193); Imipramine Action Pathway (SMP00422); Indapamide Action Pathway (SMP00110); Insulin secretion (map04911); Isoprenaline Action Pathway (SMP00663); Isradipine Action Pathway (SMP00378); Ketobemidone  Action Pathway (SMP00690); Kidney Function (SMP00483); Labetalol Action Pathway (SMP00368); Lactose Degradation (SMP00457); Lactose Intolerance (SMP00458); Levallorphan Action Pathway (SMP00683); Levobunolol Action Pathway (SMP00666); Levobupivacaine Action Pathway (SMP00397); Levomethadyl Acetate Action Action Pathway (SMP00677); Levorphanol Action Pathway (SMP00673); Lidocaine (Antiarrhythmic) Action Pathway (SMP00328); Lidocaine (Local Anaesthetic) Action Pathway (SMP00398); Lysinuric Protein Intolerance (SMP00197); Lysinuric protein intolerance (LPI) (SMP00585); Mepivacaine Action Pathway (SMP00399); Methadone Action Pathway (SMP00408); Methadyl Acetate Action Pathway (SMP00678); Methyclothiazide Action Pathway (SMP00081); Metipranolol Action Pathway (SMP00667); Metolazone Action Pathway (SMP00105); Metoprolol Action Pathway (SMP00302); Mexiletine Action Pathway (SMP00329); Mineral absorption (map04978); Morphine Action Pathway (SMP00406); Muscle/Heart Contraction (SMP00588); Nadolol Action Pathway (SMP00303); Nalbuphine Action Pathway (SMP00691); Naloxone Action Pathway (SMP00688); Naltrexone Action Pathway (SMP00687); Nebivolol Action Pathway (SMP00366); Nicotine Action Pathway (SMP00431); Nifedipine Action Pathway (SMP00379); Nimodipine Action Pathway (SMP00380); Nisoldipine Action Pathway (SMP00381); Nitrendipine Action Pathway (SMP00382); Oxprenolol Action Pathway (SMP00304); Oxybuprocaine Action Pathway (SMP00400); Oxycodone Action Pathway (SMP00409); Oxymorphone Action Pathway (SMP00412); Pancreatic secretion (map04972); Penbutolol Action Pathway (SMP00305); Pentazocine Action Pathway (SMP00686); Phenytoin (Antiarrhythmic) Action Pathway (SMP00327); Pindolol Action Pathway (SMP00306); Polythiazide Action Pathway (SMP00080); Practolol Action Pathway (SMP00669); Prilocaine Action Pathway (SMP00401); Procainamide (Antiarrhythmic) Action Pathway (SMP00324); Procaine Action Pathway (SMP00402); Proparacaine Action Pathway (SMP00403); Propoxyphene Action Pathway (SMP00672); Propranolol Action Pathway (SMP00307); Protein digestion and absorption (map04974); Proximal tubule bicarbonate reclamation (map04964); Quinethazone Action Pathway (SMP00091); Quinidine Action Pathway (SMP00323); Remifentanil Action Pathway (SMP00416); Ropivacaine Action Pathway (SMP00404); Salivary secretion (map04970); Sotalol Action Pathway (SMP00660); Spironolactone Action Pathway (SMP00134); Sufentanil Action Pathway (SMP00417); Timolol Action Pathway (SMP00659); Tocainide Action Pathway (SMP00330); Torsemide Action Pathway (SMP00118); Tramadol Action Action Pathway (SMP00671); Trehalose Degradation (SMP00467); Triamterene Action Pathway (SMP00132); Trichlormethiazide Action Pathway (SMP00121); Verapamil Action Pathway (SMP00375)

Associated metabolites:
Sodium; Adenosine triphosphate; Magnesium; Potassium; ADP; Phosphate; Water

Gene Ontology:
Biological process: memory; ionotropic glutamate receptor signaling pathway; visual learning; adult locomotory behavior; response to drug; ATP biosynthetic process
Cellular component: axon; endoplasmic reticulum; nucleus; Golgi apparatus; sodium:potassium-exchanging ATPase complex; synapse; myelin sheath
Component: intrinsic to membrane; integral to membrane; membrane part; membrane; cell part
Function: atpase activity, coupled to transmembrane movement of ions, phosphorylative mechanism; transmembrane transporter activity; adenyl nucleotide binding; ion transmembrane transporter activity; cation transmembrane transporter activity; inorganic cation transmembrane transporter activity; monovalent inorganic cation transmembrane transporter activity; atpase activity, coupled to transmembrane movement of ions; substrate-specific transmembrane transporter activity; hydrolase activity, acting on acid anhydrides, catalyzing transmembrane movement of substances; hydrolase activity; catalytic activity; binding; adenyl ribonucleotide binding; transporter activity; hydrolase activity, acting on acid anhydrides; nucleoside binding; atp binding; purine nucleoside binding
Molecular function: sodium:potassium-exchanging ATPase activity; ATP binding; metal ion binding
Process: atp biosynthetic process; nitrogen compound metabolic process; nucleotide metabolic process; nucleoside phosphate metabolic process; nucleobase, nucleoside and nucleotide metabolic process; nucleobase, nucleoside, nucleotide and nucleic acid metabolic process; cellular nitrogen compound metabolic process; metabolic process; purine nucleoside triphosphate biosynthetic process; transport; ion transport; cation transport; establishment of localization; purine ribonucleoside triphosphate biosynthetic process; purine nucleotide biosynthetic process; purine nucleotide metabolic process; monovalent inorganic cation transport

References:
PMID 15489334, PMID 3036582, PMID 2838329, PMID 2834163, PMID 3030810, PMID 15260953